Curated model of A. baumannii AYE (BioModels MODEL2406250007): Glutathione metabolism
Organism: Acinetobacter baumannii AYE
5 reactions and 8 genes.

1. Alanyl aminopeptidase (cys-gly) (AMPTASECG), EC 3.4.11.2, 3.4.13.18, 3.4.11.23, 3.4.11.1, 3.4.13.-
   Cys Gly + H2O → L-Cysteine + Glycine  (cytosol)
   Genes: ABAYE_RS17615 or ABAYE_RS07730 or ABAYE_RS06480
   Rhea 28786, 28785; KEGG R00899; MetaNetX MNXR95828

2. Gamma-glutamylcysteine synthetase (GLUCYS), EC 6.3.2.2
   ATP + L-Cysteine + L-Glutamate ⇌ ADP + Gamma-L-Glutamyl-L-cysteine + H+ + Phosphate  (cytosol)
   Genes: ABAYE_RS01115
   Rhea 13285, 13287; KEGG R00894; MetaNetX MNXR100074

3. Glutathione synthetase (GTHS), EC 6.3.2.3
   ATP + Gamma-L-Glutamyl-L-cysteine + Glycine ⇌ ADP + Reduced glutathione + H+ + Phosphate  (cytosol)
   Genes: ABAYE_RS01270
   Rhea 13558, 13557; KEGG R00497; MetaNetX MNXR100450

4. Glutathione hydralase (periplasmic) (GTHRDH_syn), EC 3.4.19.13, 3.4.19.-
   Reduced glutathione + H2O → Cys Gly + L-Glutamate  (cytosol)
   Genes: ABAYE_RS14460
   Rhea 28809, 28808; KEGG R00494; MetaNetX MNXR100136

5. Glutathione peridoxase (GTHPi), EC 1.11.1.9
   2 Reduced glutathione + Hydrogen peroxide ⇌ Oxidized glutathione + 2 H2O  (cytosol)
   Genes: ABAYE_RS11095 or ABAYE_RS18440
   Rhea 16833, 16836; KEGG R00274; MetaNetX MNXR100446

Genes: ABAYE_RS17615, ABAYE_RS07730, ABAYE_RS06480, ABAYE_RS14460, ABAYE_RS11095, ABAYE_RS18440, ABAYE_RS01115, ABAYE_RS01270